Pathway figure: One of the KEGG prostate cancer pathways (b) the paths detected by our method
Paper: Pathway Detection from Protein Interaction Networks and Gene Expression Data Using Color-Coding Methods and A∗ Search Algorithms. Cheng-Yu Yeh, et al. ScientificWorldJournal. 2012;2012:315797. PMC3346698, Figure 8
Automatic matches of the figure's words to Homo sapiens gene names (unchecked): BCL2, EGFR, CDH1, PXN, PDK1, CDC37, IRF2, SP3, TP53

Caption: (a) One of the KEGG prostate cancer pathways (b) the paths detected by our method. The dash line means the mapping genes.
